Receptor: Dhx15
Organism: Mus musculus
Protein name: ATP-dependent RNA helicase DHX15

Ligands in cell-cell communication lists:
- Heca: listed by Cain 2020